Genome-Wide Identification of Eucalyptus Heat Shock Transcription Factor Family and Their Transcriptional Analysis under Salt and Temperature Stresses
Genome-Wide Identification of Eucalyptus Heat Shock Transcription Factor Family and Their Transcriptional Analysis under Salt and Temperature Stresses. Tan Yuan, et al. Int J Mol Sci. 2022 Jul;23(14):8044. PMC9318532, F9

Abiotic stress (salt and temperature) response mechanisms of the Hsf gene in Eucalyptus. (A) Schematic diagram of the morphology of the Eucalyptus branch. The diagram includes mature leaves, young leaves, phloem and xylem. These parts (including the roots) are the key parts of Eucalyptus in relation to abiotic stress perception and response. (B) Schematic diagram of the temperature stress response mechanism and signaling for this experiment. Low-temperature stress may lead to elevated levels of calcium ions and reactive oxygen species in the cytoplasm of the cell, which are recognized by TFs or act directly on the responding genes before entering the nucleus to participate in the gene expression response to cold stress. In the present experiment, EgHsf24 was the best performer in response to the corresponding stress, while high temperature caused the denaturation of proteins in the cell, resulting in misfolding, which led to the activation of sensory genes, thus entering the nucleus to cause expression in response to heat stress. EgHsf32 performed well in response to heat stress in this experiment. The final result was the enhancement of plant tolerance to temperature stress. (C) Schematic diagram of the mechanism of salt stress response and signaling in this experiment. Under high-salt conditions, the receptor module on the cell membrane induces calcium ions to enter the cell, and the calcium signal activates the SOS3-SOS2-SOS1 pathway, at which time SOS2 is activated (red), thus gradually stabilizing the sodium ion concentration. The osmotically induced stress effect generated by the increased intracellular calcium ion concentration causes the accumulation of ABA in the plant body, forming two response pathways: (1) undergoing a series of mechanistic changes to close the plant stomata, which is one of the ways to cope with drought stress, and (2) undergoing mechanistic changes to bind with TFs, thus causing the expression of stress response genes and activating the corresponding cis-acting elements (such as ABRE, LTR, etc.), ultimately enhancing the tolerance of plants to salt stress. EgHsf4 performed well in response to salt stress in this experiment. CaM, Ca2+-calmodulin; ROS, reactive oxygen species; TFs, transcription factors; SOS, salt over-sensitive; ABA, abscisic acid; ABRE, abscisic acid responsiveness; LTR, low-temperature responsiveness. (Adapted from Zhang, H. et al. (2021) [] and Guo, M. et al. (2016) []).
